Cxcl2: innate immunity interactions
Curated in InnateDB. Organism: Mus musculus.

Atf7 interacts with Cxcl2 (physical association; Cxcl2 dna). chromatin immunoprecipitation assay, macrophage, peritoneal macrophage, PMID 26322480
Cbx3 interacts with Cxcl2 (physical association; Cxcl2 dna). chromatin immunoprecipitation assay, macrophage, peritoneal macrophage, PMID 26322480
Cleavage reaction involving Cxcl2 and MMP12 (protein cleavage; MMP12 as enzyme, Cxcl2 as enzyme target). protease assay, PMID 18660381
Cleavage reaction involving Mmp12 and Cxcl2 (protein cleavage; Mmp12 as enzyme, Cxcl2 as enzyme target). protease assay, PMID 18660381
Cxcl2 interacts with Cebpd (physical association; Cxcl2 dna). chromatin immunoprecipitation array, macrophage, bone marrow, PMID 19270711
Cxcl2 interacts with Ncor1 (physical association; Cxcl2 dna). chromatin immunoprecipitation assays, macrophage, PMID 19299558
Cxcr2 interacts with Cxcl2 (physical association). competition binding, embryonic kidney cell line, PMID 7636264; competition binding, PMID 15723811
Fli1 interacts with Cxcl2 (physical association; Cxcl2 dna). chromatin immunoprecipitation assay, endothelial cell, pancreatic islet, PMID 27889620
Hnrnpa0 interacts with Cxcl2 (physical association; Cxcl2 rna). coimmunoprecipitation, macrophage, PMID 12456657
Jun interacts with Cxcl2 (physical association; Cxcl2 dna). chromatin immunoprecipitation assays, macrophage, PMID 19299558
Rela interacts with Cxcl2 (physical association; Cxcl2 dna). chromatin immunoprecipitation assay, enterocyte, small intestine, PMID 21825016
Rela physically interacts with Cxcl2 (physical interaction; Cxcl2 dna). chromatin immunoprecipitation assays, embryonic fibroblast cell line, PMID 16166627; chromatin immunoprecipitation assays, embryonic fibroblast cell line, PMID 15226358